Caption: Schematic diagram summarizing the mechanisms by which CS-semi5 alleviates synovial inflammation, cartilage erosion and bone loss in RA. CS-semi5 effectively inhibits the NF-κB signaling pathway, including p65 nuclear translocation and phosphorylation of p-IKKα/β and p-NF-κB, both in vivo and in vitro. CS-semi5 also reduces TNF‐α and IL‐1β production by activated macrophages and blocks RANKL-trigged osteoclast differentiation of macrophages.
Paper: CS-semi5 Inhibits NF-κB Activation to Block Synovial Inflammation, Cartilage Loss and Bone Erosion Associated With Collagen-Induced Arthritis. Xiang Li, et al. Front Pharmacol. 2021;12:655101. PMC8298759, F8
Pathway figure: CS-semi5 Inhibits NFKB Activation to Block Synovial Inflammation, Cartilage Loss and Bone Erosion Associated With Collagen-Induced Arthritis
